A glycan

Properties
Mass: 860.7
Composition: (GlcN)2 (Kdo)2 (P)1

This glycan is (GlcN)2 (Kdo)2 (P)1.
KEGG glycan G06805

Cross-references
CCSD
GlyTouCan: G39437CF
JCGGDB: JCGG-STR025253
